Pathway figure: Repressive roles of the evening complex (EC) in plant growth, flowering, and stress responses
Paper: Transcriptional activation and repression in the plant circadian clock: Revisiting core oscillator feedback loops and output pathways. Jing Li, et al. Plant Commun. 2025 Aug 11;6(8). PMC12365851, F4

Caption: Repressive roles of the evening complex (EC) in plant growth, flowering, and stress responses.(A) The evening complex (EC), which includes LUX, ELF3, and ELF4, regulates hypocotyl elongation, photoperiodic growth, starch accumulation, seed dormancy, heading date, and shoot architecture by directly controlling the expression of key genes.(B) In diverse plant species, including Arabidopsis, soybean, barley, rice, maize, and Brachypodium, ELF3, ELF4, and LUX are critical regulators of flowering time via direct repression of essential flowering genes such as FT, E1, PRR37, Ghd7, CCT, COL, and VRN1.(C) In Arabidopsis and rice, EC components are essential for regulating plant stress responses and defense pathways by directly modulating the expression of genes related to autophagy, nitrogen deficiency, cold response, UV-B sensitivity, and salicylic acid and jasmonic acid signaling
